Organism: Homo sapiens

Regulation collected from pathway and interaction resources:
1. MAPK1 (Mitogen-activated protein kinase 1) activates [this gene product] [ACSN, Cui2007, HINT, HPRD, InnateDB, KEGG, Kinexus, Lit-BM-17, SIGNOR, Wang, iPTMnet; PMID 10601235, 11431469, 11940578, 12040186, 12697810, 12738796, 12792650, 15173823, 15187187, 15547943, 16039586, 16227978, 17052211, 17255949, 18039929, 18775330, 19091303, 19541618, 19565474, 20080742, 8226933, 8388392, 9155017, 9604935, 10922375, 32707033, 33961781, 11013076, 12897141]
2. MAPK3 (Mitogen-activated protein kinase 3) activates [this gene product] [ACSN, Cui2007, Kinexus, SIGNOR, SignaLink3, Wang; PMID 10601235, 11431469, 11940578, 12040186, 12697810, 12738796, 12792650, 15173823, 15187187, 15547943, 16039586, 16227978, 17052211, 17255949, 18039929, 18775330, 19091303, 19541618, 19565474, 20080742, 9155017, 23331499]
3. MAPK14 (Mitogen-activated protein kinase 14) activates [this gene product] [ACSN, Cui2007, HINT, HPRD, IntAct, Kinexus, Lit-BM-17, NetworKIN, SIGNOR, SPIKE, SignaLink3, Wang; PMID 11274345, 12738796, 15187187, 18039929, 10922375, 32707033, 33961781, 12897141, 20936779, 25241761, 17570479, 9155017, 23602568, 26186194, 15550948, 23331499]
4. MAPK11 (Mitogen-activated protein kinase 11) activates [this gene product] [ACSN, Cui2007, Wang; PMID 11274345, 12738796, 15187187, 18039929]
5. MTOR (Serine/threonine-protein kinase mTOR) inhibits [this gene product] [PhosphoSite, SIGNOR; PMID 32170339]
6. Signalling regulators without a cited paper, each activates [this gene product]: EPHB2 [KEGG]
7. Signalling regulators without a cited paper, each inhibits [this gene product]: RCVRN [KEGG]
8. AR (Androgen receptor) regulates transcription of [this gene product] [HTRIdb; PMID 20610535]
9. ESR2 (Estrogen receptor beta) induces transcription of [this gene product] [RegNetwork, TRED, TRRUST, DoRothEA confidence A; PMID 11013076]
10. ZNF263 (Zinc finger protein 263) regulates transcription of [this gene product] [ENCODE-proximal, PAZAR, ReMap, DoRothEA confidence B; PMID 19887448]
11. 118598754 inhibits [this gene product] [SIGNOR; PMID 29526098]
12. Small molecules without a cited paper, each acts on [this gene product]: 123631, 176870, 216239 [CancerDrugsDB]
13. Phosphorylation at Ser74 by MTOR [PhosphoSite, SIGNOR; PMID 32170339]
14. Phosphorylation at Thr244 by MAPK14 [KEA; PMID 17570479, 9155017]; MAPK1 [KEA; PMID 9155017]; MAPK3 [KEA; PMID 9155017]
15. Phosphorylation at Thr249 by MAPK14 [KEA; PMID 17570479, 9155017]; MAPK1 [KEA; PMID 9155017]; MAPK3 [KEA; PMID 9155017]
16. Phosphorylation at Thr379 by MAPK1 [KEA; PMID 9155017]; MAPK14 [KEA; PMID 9155017]; MAPK3 [KEA; PMID 9155017]
17. Binding partners, no direction known: MKNK1 [Cui2007, Wang]; RPL7A [SPIKE; PMID 20936779]

Intercellular roles and location: intracellular, receptor, transmembrane
SignaLink pathways: JAK/STAT

Target: MKNK2
Identifier: Q9HBH9
Protein name: MAP kinase-interacting serine/threonine-protein kinase 2